Curated chemical-gene interactions, Comparative Toxicogenomics Database
Organism: Mus musculus

Interactions in context:
- CAT protein inhibits the reaction [the compound results in decreased abundance of Glutathione] (PMID 21354300)
- CAT protein results in decreased susceptibility to the compound (PMID 21354300)

Compound: casiopeina II (MeSH C409443)
